3,4-dihydroxy-trans-cinnamate:oxygen 3,4-oxidoreductase (decyclizing)
KEGG reaction R03365

Equation
Caffeate + Oxygen <=> 3-(2-Carboxyethenyl)-cis,cis-muconate

Compounds
Oxygen (C00007, O2)
Caffeate (C01197, C9H8O4)
3-(2-Carboxyethenyl)-cis,cis-muconate (C04366, C9H8O6)

Substrate-product pairs
Caffeate / 3-(2-Carboxyethenyl)-cis,cis-muconate (RC00388)

Pathways
Phenylpropanoid biosynthesis (map00940)

Enzymes
caffeate 3,4-dioxygenase (EC 1.13.11.22)

Cross-references
RHEA: 22219
